Data on one enzyme class from the literature (BRENDA)
Reaction: 2 S-adenosyl-L-methionine + = 2 S-adenosyl-L-homocysteine +

Jankowitsch, F.; Kühm, C.; Kellner, R.; Kalinowski, J.; Pelzer, S.; Macheroux, P.; Mack, M. A novel N,N-8-amino-8-demethyl-D-riboflavin dimethyltransferase (RosA) catalyzing the two terminal steps of roseoflavin biosynthesis in Streptomyces davawensis (2011), J. Biol. Chem., 286, 38275-285.
Organisms: Streptomyces davaonensis, Streptomyces davaonensis 768
Reaction and mechanism: 2 S-adenosyl-L-methionine + 8-amino-8-demethylriboflavin = 2 S-adenosyl-L-homocysteine + roseoflavin (roseoflavin, i.e. 1-deoxy-1-[8-(dimethylamino)-7-methyl-2,4-dioxo-3,4-dihydrobenzo[g]pteridin-10(2H)-yl]pentitol, a two-step methylation reaction) [Streptomyces davaonensis]; S-adenosyl-L-methionine + 8-amino-8-demethylriboflavin = S-adenosyl-L-homocysteine + 8-demethyl-8-(methylamino)riboflavin (1a) [Streptomyces davaonensis]; S-adenosyl-L-methionine + 8-demethyl-8-(methylamino)riboflavin = S-adenosyl-L-homocysteine + roseoflavin (1b) [Streptomyces davaonensis]
Natural substrates and products: 8-amino-8-demethyl-D-riboflavin + S-adenosyl-L-methionine => roseoflavin + S-adenosyl-L-homocysteine (product: the products isolated by HPLC and identified by mass spectrometry) [Streptomyces davaonensis, Streptomyces davaonensis 768]
Substrates and products: 8-amino-8-demethyl-D-riboflavin + S-adenosyl-L-methionine => roseoflavin + S-adenosyl-L-homocysteine (product: products isolated by HPLC and identified by mass spectrometry) [Streptomyces davaonensis, Streptomyces davaonensis 768]; no activity with 8-hydroxy-8-demethyl-D-riboflavin [Streptomyces davaonensis, Streptomyces davaonensis 768]
Cofactors: S-adenosyl-L-methionine [Streptomyces davaonensis]
KM: 0.0286 mM for S-adenosyl-L-methionine (pH 8.0, 37°C) [Streptomyces davaonensis]; 0.0577 mM for 8-amino-8-demethyl-D-riboflavin (pH 8.0, 37°C) [Streptomyces davaonensis]
kcat: 0.24 s-1 for S-adenosyl-L-methionine (pH 8.0, 37°C) [Streptomyces davaonensis]; 0.37 s-1 for 8-amino-8-demethyl-D-riboflavin (pH 8.0, 37°C) [Streptomyces davaonensis]
Specific activity: 0.58 µmol/min/mg (pH 8.0, 37°C) [Streptomyces davaonensis]
Function: physiological function (RosA catalyzes the two terminal steps in the biosynthesis of the antibiotic roseoflavin. RosA is the first enzyme of the biosynthesis to be identified) [Streptomyces davaonensis]
Localisation: cell-free extract, roseoflavin synthesis is observed in the exponentially phase growth, under laboratory conditions using starch and yeast extract containing broth, roseoflavin synthesis is observed in the stationary phase of growth [Streptomyces davaonensis]
Subunits: monomer (1 * 38000, calculated, purified recombinant RosA) [Streptomyces davaonensis]
Molecular weight: 37940 Da (calculated) [Streptomyces davaonensis]; 38000 Da (1 * 38000, calculated, purified recombinant RosA) [Streptomyces davaonensis]; 40000 Da (SDS-PAGE) [Streptomyces davaonensis]
pH optimum: 8 (assay at) [Streptomyces davaonensis]; 8.8 [Streptomyces davaonensis]
Temperature optimum: 37 °C (assay at) [Streptomyces davaonensis]; 52 °C [Streptomyces davaonensis]
Cloning: expressed in Escherichia coli Rosetta 2 (DE3), recombinant His6-tagged RosA purified, ORF sda77220 is named rosA is located in the middle of a putative gene cluster within the genome of Streptomyces davawensis [Streptomyces davaonensis]
Purification: ammonium sulfate precipitation, phenyl-Sepharose chromatography, anion exchange chromatography, gel filtration on a HiLoad 16/60 Superdex 200 column, analyzed using SDS-PAGE and MS/MS [Streptomyces davaonensis]

Tongsook, C.; Uhl, M.; Jankowitsch, F.; Mack, M.; Gruber, K.; Macheroux, P. Structural and kinetic studies on RosA, the enzyme catalysing the methylation of 8-demethyl-8-amino-D-riboflavin to the antibiotic roseoflavin (2016), FEBS J., 283, 1531-1549 .
Organisms: Streptomyces davaonensis, Streptomyces davaonensis JCM 4913
Natural substrates and products: S-adenosyl-L-methionine + 8-amino-8-demethyl-D-riboflavin -> S-adenosyl-L-homocysteine + roseoflavin [Streptomyces davaonensis, Streptomyces davaonensis JCM 4913]
Cofactors: S-adenosyl-L-methionine [Streptomyces davaonensis]
Inhibitors (-): roseoflavin (competitive inhibition) [Streptomyces davaonensis]; S-adenosyl-L-homocysteine (competitive inhibition) [Streptomyces davaonensis]
Ki: 0.007 mM for roseoflavin (at pH 8.0 and 25°C) [Streptomyces davaonensis]; 0.027 mM for S-adenosyl-L-homocysteine (at pH 8.0 and 25°C) [Streptomyces davaonensis]
KM: 0.004 mM for 8-amino-8-demethyl-D-riboflavin (at pH 8.0 and 25°C) [Streptomyces davaonensis]; 0.07 mM for S-adenosyl-L-methionine (at pH 8.0 and 25°C) [Streptomyces davaonensis]
kcat: 0.001 s-1 for S-adenosyl-L-methionine (at pH 8.0 and 25°C) [Streptomyces davaonensis]; 0.001 s-1 for 8-amino-8-demethyl-D-riboflavin (at pH 8.0 and 25°C) [Streptomyces davaonensis]
Subunits: homodimer (2 * 38000, SDS-PAGE) [Streptomyces davaonensis]
Molecular weight: 77000 Da (gel filtration) [Streptomyces davaonensis]
Cloning: expressed in Escherichia coli Rosetta 2 (DE3) and BL834 (DE3) cells [Streptomyces davaonensis]
Purification: HisTrap column chromatography and MonoQ column chromatography [Streptomyces davaonensis]

Jankowitsch, F.; Kühm, C.; Kellner, R.; Kalinowski, J.; Pelzer, S.; Macheroux, P.; Mack, M. A novel N,N-8-amino-8-demethyl-D-riboflavin dimethyltransferase (RosA) catalyzing the two terminal steps of roseoflavin biosynthesis in Streptomyces davawensis (2011), J. Biol. Chem., 286, 38275-38285 .
Organisms: Streptomyces davaonensis, Streptomyces davaonensis 768
Natural substrates and products: S-adenosyl-L-methionine + 8-amino-8-demethyl-D-riboflavin -> S-adenosyl-L-homocysteine + roseoflavin [Streptomyces davaonensis, Streptomyces davaonensis 768]
Cofactors: S-adenosyl-L-methionine [Streptomyces davaonensis]
KM: 0.0577 mM for 8-amino-8-demethyl-D-riboflavin (apparent value, at pH 8.0 and 37°C) [Streptomyces davaonensis]
kcat: 0.37 s-1 for 8-amino-8-demethyl-D-riboflavin (at pH 8.0 and 37°C) [Streptomyces davaonensis]
Subunits: x * 38000, SDS-PAGE [Streptomyces davaonensis]
Cloning: expressed in Escherichia coli Rosetta 2 (DE3) cells [Streptomyces davaonensis]
Purification: ammonium sulfate precipitation, phenyl-Sepharose column chromatography, Mono Q column chromatography, and Superdex 200 gel filtration [Streptomyces davaonensis]

Enzyme: EC 2.1.1.343: 8-amino-8-demethylriboflavin N,N-dimethyltransferase.
Synonyms: N,N-8-amino-8-demethyl-D-riboflavin dimethyltransferase, RosA
MetaCyc pathways: roseoflavin biosynthesis
Jankowitsch 2011a, Protein: rosA (E7BBN5) [Streptomyces davaonensis, Streptomyces davaonensis 768]
Jankowitsch 2011a, Names used: N,N-8-amino-8-demethyl-D-riboflavin dimethyltransferase [Streptomyces davaonensis]; RosA (rosA: gene name) [Streptomyces davaonensis]
Tongsook 2016, Protein: rosA (K4RFM2) [Streptomyces davaonensis, Streptomyces davaonensis JCM 4913]
Tongsook 2016, Names used: RosA [Streptomyces davaonensis]
Jankowitsch 2011b, Protein: rosA (E7BBN5) [Streptomyces davaonensis, Streptomyces davaonensis 768]
Jankowitsch 2011b, Names used: N,N-8-amino-8-demethyl-D-riboflavin dimethyltransferase [Streptomyces davaonensis]; RosA [Streptomyces davaonensis]